A biochemical reaction

[Equation]
Copalyl diphosphate <=> Neoabietadiene + Diphosphate

[Compounds]
Diphosphate (C00013, H4P2O7)
Neoabietadiene (C11880, C20H32)
Copalyl diphosphate (C11901, C20H36O7P2)

[Substrate-product pairs]
Neoabietadiene / Copalyl diphosphate (RC01497)

[Pathways]
Diterpenoid biosynthesis (map00904)
Biosynthesis of secondary metabolites (map01110)

This reaction is (+)-copaly-diphosphate diphosphate-lyase (cyclizing, neoabietadiene-forming).
KEGG reaction R06303

[Enzymes]
neoabietadiene synthase (EC 4.2.3.132)

[Orthologs]
abietadiene/neoabietadiene/copalyl diphosphate synthase (AG22, K12927)
levopimaradiene/neoabietadiene/copalyl diphosphate synthase (LPS, K19571)

[Cross-references]
RHEA: 33990
